MIBiG BGC0002016: lugdunomycin

Organism: Streptomyces sp. QL37 (NCBI taxon 2093747)
Biosynthetic class: PKS
Locus: PTJS01000001.1, positions 2881711-2910119
Annotation: completeness unknown, quality questionable, entry retired (validation failed).

Compounds
- lugdunomycin: C27H23NO7, 473.1475 Da; class Cyclic polyketide; SMILES COC1=CC=CC2=C1[C@@H](O)[C@]13C[C@@H](O)C[C@]1(C(=O)NC3=O)[C@]21OC2=C3C1=C(O)C=CC3=CC(C)=C2; bioactivity: anti-Gram-positive, antibacterial at 25.0 µg/mL; database ids npatlas:NPA025656

Genes, in cluster order
- LugM (C5F59_12855, PPQ57481.1): NADPH-dependent FMN reductase
- LugRI (C5F59_12860, PPQ57482.1): XRE family transcriptional regulator
- LugRII (C5F59_12865, PPQ57483.1): LuxR family transcriptional regulator. predicted role: regulatory
- LugRIII (C5F59_12870, PPQ57484.1): TetR family transcriptional regulator. predicted role: regulatory
- LugTI (C5F59_12875, PPQ57485.1): Transporter. predicted role: transport
- LugX (C5F59_12880, PPQ57486.1): Hypothetical protein
- LugN (C5F59_12885, PPQ62299.1): O-methyltransferase. predicted role: biosynthetic, additional
- LugOI (C5F59_12890, PPQ57487.1): FAD-dependent Monooxygenase. predicted role: biosynthetic, additional
- LugF (C5F59_12895, PPQ57488.1): Cyclase. predicted role: biosynthetic, additional
- LugA (C5F59_12900, PPQ57489.1): Polyketide-α-ketoacyl synthase II. predicted role: biosynthetic; domain order PKS_KS(Iterative-KS)
- LugB (C5F59_12905, PPQ57490.1): Polyketide-β-ketoacyl synthase. predicted role: biosynthetic; domain order PKS_KS(Iterative-KS)
- LugC (C5F59_12910, PPQ57491.1): Acyl carrier protein. predicted role: biosynthetic, additional; domain order ACP
- LugD (C5F59_12915, PPQ57492.1): Ketoacyl reductase. predicted role: biosynthetic, additional; domain order PKS_KR
- LugE (C5F59_12920, PPQ57493.1): Cyclase. predicted role: biosynthetic, additional; domain order Polyketide_cyc2 - Polyketide_cyc2
- LugOII (C5F59_12925, PPQ57494.1): FAD dependent Monooxygenase-SDR family reductase. predicted role: biosynthetic, additional
- LugG (C5F59_12930): Short chain dehydrogenase (SDR)/reductase. predicted role: biosynthetic, additional; domain order PKS_KR
- LugH (C5F59_12935, PPQ62300.1): Acyl-coA carboxylase subunit beta. predicted role: biosynthetic, additional
- LugI (C5F59_12940, PPQ57495.1): Acyl-CoA carboxylase subunit epsilon
- LugTII (C5F59_12945, PPQ57496.1): Transporter. predicted role: transport
- LugJ (C5F59_12950, PPQ57497.1): NAD(P)H dependent FMN reductase
- LugOIII (C5F59_12955, PPQ57498.1): Antibiotic biosynthesis monooxygenase
- LugK (C5F59_12960, PPQ57499.1): 4'-phosphopantetheinyl transferase superfamily protein. predicted role: biosynthetic, additional; domain order ACPS
- LugRIV (C5F59_12965, PPQ57500.1): Response regulator transcription factor. predicted role: regulatory
- LugTIII (C5F59_12970, PPQ57501.1): Transporter. predicted role: transport
- LugL (C5F59_12975, PPQ57502.1): Alpha/beta hydrolase. predicted role: biosynthetic, additional; domains Abhydrolase_6, PF00561
- LugOIV (C5F59_12980, PPQ57503.1): SDR family NAD(P)- dependent oxidoreductase. predicted role: biosynthetic, additional; domain order PKS_KR
- LugRV (C5F59_12985, PPQ57504.1): AfsR/SARP family transcriptional regulator. predicted role: regulatory
- LugOV (PPQ57505.1): Hypothetical protein

References: PMID 30656821, doi:10.1002/anie.201814581, doi:10.1021/acschembio.0c00564